Caption: (A and B) General scheme of PAH metabolism in M. vanbaaleniiPYR-1. Hexagons, circles, and rhombuses indicate starting PAH, intermediates, and ring cleavage metabolites, respectively. In RCP, aromatic hydrocarbons are mono-oxygenated with the aid of epoxide hydrolase or dioxygenated to dihydrodiols, which are ring cleaved via the corresponding catechols. The output of the RCP, ring cleavage compounds (rhombus), then go through SCP, which converts them to metabolic intermediates (circle or hexagon), which are ready to enter another round of RCP or CAP and produce active biological precursors. SCP shows various numbers of steps, from one to more than five, in the functional order of (i) the hydroxylation of side chains of the ring cleavage compounds, (ii) the oxidation of the hydroxylation-generated aldehyde group to a carboxylic acid, and (iii) the decarboxylation of the carboxyl group from the aromatic nucleus. The functional linearity for the rearrangement of metabolites to enter another round of RCP or CAP results in the relatively low in- and out-degrees of the metabolic compounds. Because more benzene rings may still remain, RCP and SCP reiterate until the pathways produce an intermediate to enter CAP. The number of repetitions depends on the number of benzene rings of the HMW PAHs. Diverse PAHs are transformed into the common metabolic intermediate protocatechuate, which then is funneled into CAP. The CAP consists of a series of reactions for the conversion of protocatechuate to small aliphatic compounds, which can directly enter central metabolism. In M. vanbaaleniiPYR-1, the β-ketoadipate pathway functions for the completion of the pathway into the TCA cycle intermediates. Please refer to articles by Kim et al. () and Kweon et al. () for more information about the genes and enzymes in detail.
Paper: Polycyclic Aromatic Hydrocarbon Metabolic Network in Mycobacterium vanbaaleniiPYR-1   . Ohgew Kweon, et al. J Bacteriol. 2011 Sep;193(17):4326-4337. PMC3165511, F3
Pathway figure: (A and B) General scheme of PAH metabolism in M
